TLR9, MYD88, IRAK

Organism: Homo sapiens

Subunits:
Toll-like receptor 9 (TLR9, UniProt Q9NR96). Key component of innate and adaptive immunity. TLRs (Toll-like receptors) control host immune response against pathogens through recognition of molecular patterns specific of microorganisms. TLR9 is a nucleotide-sensing TLR which is activated by unmethylated cytidine-phosphate-guanosine (CpG) dinucleotides. Acts via MYD88 and TRAF6, leading to NF-kappa-B activation, cytokine secretion and the inflammatory response
Myeloid differentiation primary response protein MyD88 (MYD88, UniProt Q99836). Adapter protein involved in the Toll-like receptor and IL-1 receptor signaling pathway in the innate immune response (PubMed:15361868, PubMed:18292575). Acts via IRAK1, IRAK2, IRF7 and TRAF6, leading to NF-kappa-B activation, cytokine secretion and the inflammatory response (PubMed:15361868, PubMed:24316379, PubMed:19506249). Increases IL-8 transcription (PubMed:9013863). Involved in IL-18-mediated signaling pathway. Activates IRF1 resulting in its rapid migration into the nucleus to mediate an efficient induction of IFN-beta, NOS2/INOS, and IL12A genes. MyD88-mediated signaling in intestinal epithelial cells is crucial for maintenance of gut homeostasis and controls the expression of the antimicrobial lectin REG3G in the small intestine (By similarity).
Interleukin-1 receptor-associated kinase 1 (IRAK1, UniProt P51617), EC 2.7.11.1. Serine/threonine-protein kinase that plays a critical role in initiating innate immune response against foreign pathogens. Involved in Toll-like receptor (TLR) and IL-1R signaling pathways. Is rapidly recruited by MYD88 to the receptor-signaling complex upon TLR activation. Association with MYD88 leads to IRAK1 phosphorylation by IRAK4 and subsequent autophosphorylation and kinase activation. Phosphorylates E3 ubiquitin ligases Pellino proteins (PELI1, PELI2 and PELI3) to promote pellino-mediated polyubiquitination of IRAK1. Then, the ubiquitin-binding domain of IKBKG/NEMO binds to polyubiquitinated IRAK1 bringing together the IRAK1-MAP3K7/TAK1-TRAF6 complex and the NEMO-IKKA-IKKB complex. In turn, MAP3K7/TAK1 activates IKKs (CHUK/IKKA and IKBKB/IKKB) leading to NF-kappa-B nuclear translocation and activation. Alternatively, phosphorylates TIRAP to promote its ubiquitination and subsequent degradation. Phosphorylates the interferon regulatory factor 7 (IRF7) to induce its activation and translocation to the nucleus, resulting in transcriptional activation of type I IFN genes, which drive the cell in an antiviral state. When sumoylated, translocates to the nucleus and phosphorylates STAT3.

Regulation:
TLR9, MYD88, IRAK activates (+) TNF receptor-associated factor 6